Carotenoid, terpene and sterol biosynthetic pathways in diverse microalgae, highlighting key intermediates and target genes described in Section 4
Synthetic Biology and Metabolic Engineering of Microalgae for Sustainable Lipid and Terpenoid Production: An Updated Perspective. Ty Shitanaka, et al. Plant Biotechnol J. 2026 Mar;24(3). PMC12946468, F3

Schematic overview of carotenoid, terpene and sterol biosynthetic pathways in diverse microalgae, highlighting key intermediates and target genes described in Section 4. Genes targeted for endogenous overexpression are shown in red; those disrupted by CRISPR‐Cas9 are in violet; microalgal genes heterologously expressed in other microalgae are in green; bacterial, yeast and plant genes heterologously expressed in microalgae are shown in blue, yellow and brown, respectively. Red arrows indicate increased production of specific compounds (see Tables 3 and 4). Question marks denote the proposed influence of the OR protein on PSY enzymes. Dashed grey arrows represent multistep reactions, while white dashed arrows indicate predicted reactions. Enzyme abbreviations are explained in the main text and in Tables 3 and 4

Candidate Homo sapiens genes, from OCR of the figure and alias matching: GPS1
